UBE2U (ubiquitin-conjugating enzyme E2U (putative))
Signalling relations curated in SPIKE. Organism: Homo sapiens.

Interacts with: TRIM28 [PMID 19690564]